Central carbon metabolism in S
Metabolic and regulatory adaptations of Staphylococcus epidermidis to host stresses. Sandra M Carvalho, et al. FEMS Microbiol Rev. 2026;50(NA). PMC13007877, F1

Central carbon metabolism in S. epidermidis during glucose metabolism under planktonic and biofilm conditions. (A) Enzymes identified in planktonic and biofilm cells by proteomics are highlighted in blue; metabolic end-products are shown in boxes. Pathways link to PIA production and biofilm formation. (B–D) Regulatory elements affecting central metabolic pathways and biofilm formation are in grey ellipses, with green arrows indicating activation and red hooked arrows repression. Dashed arrows indicate indirect control. Green and red circles represent metabolites and energy-carrying molecules. Abbreviations of metabolites and enzymes: acetaldehyde (AcAld), acetate kinase (AckA), acetyl-coenzyme A (AcCoA), alcohol dehydrogenase (Adh), aconitase (Acn), acetolactate decarboxylase (AlsD), acetoin reductase (BudC), 3-hydroxybutyrate dehydrogenase (ButA), citrate (Cit), citrate synthase (CitZ), Embden-Meyerhof-Parnas (EMP), enolase (Eno), fructose-6-phosphate (F6P), fructose-1,6-bisphosphate (FBP), fructose-bisphosphate aldolase (FbaA), fumarate (Fum), glyceraldehyde-3-phosphate dehydrogenase (GapA), glucose (Glc), glucosamine 1-phosphate (GlcN-1-phosphate), glucosamine 6-phosphate (GlcN-6-phosphate), S. epidermidis glucose permease (GlcPSe), glutamine–fructose-6-phosphate aminotransferase (GlmS), phosphoglycerate mutase (Gpm), intercellular adhesion proteins (IcaADBC), isocitrate dehydrogenase (Icd), isocitrate (Ist), lactate dehydrogenase (Ldh), malate (Mal), oxaloacetate (OAA), 2-oxoglutarate dehydrogenase (Ogdh), pentose phosphate pathway (PPP), phosphoenolpyruvate (PEP), phosphoglycerate kinase (Pgk), phosphoenolpyruvate carboxykinase (PckA), pyruvate dehydrogenase complex (Pdhc), pyruvate formate-lyase (Pfl), glucose-6-phosphate isomerase (Pgi), polysaccharide intercellular adhesion (PIA), phosphoribosyl pyrophosphate synthetase (Prs), glucose phosphoenolpyruvate phosphotransferase system (PtsG), phosphotransacetylase (Pta), pyruvate kinase (Pyk), pyruvate (Pyr), staphylococcal regulatory RNA E (RsaE), succinate dehydrogenase (Sdh), succinyl-coenzyme A (SCoA), succinate (Suc), dihydrolipoamide succinyltransferase (SucB), succinyl-CoA synthetase beta subunit (SucC), succinyl-CoA synthetase alpha subunit (SucD), transaldolase (Tal), triosephosphate isomerase (TpiA), UDP-N-acetylglucosamine (UDP-GlcNAc). Superscript letters refer to source studies: aMartínez-García et al. 2021; bGonçalves et al. 2022; cOliveira et al. 2023; dYao et al. 2005; eUribe-Alvarez et al. 2016; fPedroza-Davila et al. 2020; gCalvo et al. 2022; hVuong et al. 2005; iSadykov et al. 2008; jHandke et al. 2008; kLou et al. 2014); lZhu et al. 2017; mWu et al. 2015; nConlon et al. 2002; oJeng et al. 2008; pHoang et al. 2019; qLerch et al. 2019; rSchoenfelder et al. 2019; sSadykov et al. 2011; tVuong et al. 2003; uTormo et al. 2005

Candidate Homo sapiens genes, from OCR of the figure and alias matching: CIT, MALL, OGDH, MAL
